MNXR148184: lactosylceramide 4-alpha-galactosyltransferase

Reaction: UDP (MNXM1102130) + Globotriaosylceramide (MNXM729468) = Lactosylceramide (MNXM732117) + UDP-D-galactose (MNXM741191)
Not balanced or not checked.
Compounds:
- UDP (MNXM1102130; keggG:G10619)
- Globotriaosylceramide (MNXM729468; keggG:G00093)
- Lactosylceramide (MNXM732117; keggG:G00092)
- UDP-D-galactose (MNXM741191; keggG:G10609)
EC numbers: 2.4.1.228 (lactosylceramide 4-alpha-galactosyltransferase)

The same reaction in each source database:
- KEGG R05960: UDP-D-galactose + Lactosylceramide <=> UDP + Globotriaosylceramide
